Malonyl-CoA biosynthesis in Streptococcus mutans serotype c (strain NN2025)

Class: Lipid metabolism

Sub-pathway: malonyl-CoA from acetyl-CoA
Step 1 of 1: Acetyl-coenzyme A carboxylase carboxyl transferase subunit beta, gene accD (SmuNN2025_0388), UniProt C6SNX2, EC 2.1.3.15
  N(6)-carboxybiotinyl-L-lysyl-[protein] + acetyl-CoA = N(6)-biotinyl-L-lysyl-[protein] + malonyl-CoA [RHEA:54728]
  Cofactors: Zn(2+)
  Location: Cytoplasm
  Function: Component of the acetyl coenzyme A carboxylase (ACC) complex. Biotin carboxylase (BC) catalyzes the carboxylation of biotin on its carrier protein (BCCP) and then the CO(2) group is transferred by the transcarboxylase to acetyl-CoA to form malonyl-CoA.
  Evidence for the pathway: by sequence model
